Organism: Homo sapiens

Ligands in cell-cell communication lists:
BTC (Probetacellulin): listed by CellChatDB (via LIANA), CellChatDB v2, Cellinker (via LIANA), LIANA consensus, OmniPath ligrecextra; EGF signalling; secreted signaling; KEGG: hsa04012; PMID 10214951, 9662041, 11254912
EREG (Proepiregulin): listed by CellChatDB (via LIANA), CellChatDB v2, Cellinker (via LIANA), LIANA consensus, OmniPath ligrecextra; EGF signalling; secreted signaling; KEGG: hsa04012; PMID 9419975
HBEGF (Proheparin-binding EGF-like growth factor): listed by CellChatDB (via LIANA), CellChatDB v2, Cellinker (via LIANA), LIANA consensus, OmniPath ligrecextra; EGF signalling; secreted signaling; KEGG: hsa04012; PMID 12958167, 1840698, 9135143
NRG1 (Pro-neuregulin-1, membrane-bound isoform): listed by CellChatDB (via LIANA), CellChatDB v2, Cellinker (via LIANA), LIANA consensus, OmniPath ligrecextra; NRG signalling; secreted signaling; KEGG: hsa04012; PMID 7721889, 8062828, 10537356, 1350381, 9565587, 10214951, 7514177
NRG2 (Pro-neuregulin-2, membrane-bound isoform): listed by CellChatDB (via LIANA), CellChatDB v2, Cellinker (via LIANA), LIANA consensus, OmniPath ligrecextra; NRG signalling; secreted signaling; KEGG: hsa04012; PMID 9168115, 9168114, 10214951
NRG3 (Pro-neuregulin-3, membrane-bound isoform): listed by CellChatDB (via LIANA), CellChatDB v2, Cellinker (via LIANA), LIANA consensus, OmniPath ligrecextra; NRG signalling; secreted signaling; KEGG: hsa04012; PMID 9275162, 10214951
NRG4 (Pro-neuregulin-4, membrane-bound isoform): listed by CellChatDB (via LIANA), CellChatDB v2, Cellinker (via LIANA), LIANA consensus, OmniPath ligrecextra; NRG signalling; secreted signaling; KEGG: hsa04012; PMID 10348342
EGF (Pro-epidermal growth factor): listed by ICELLNET v2; Growth factor: EGFR family; PMID 10214951

Receptor: ERBB2+ERBB4